# Ganglioside GT3 (d18:1(4E))

SwissLipids class SLM:000389692.
Abbreviation: GT3(d18:1(4E))
Synonyms: alpha-N-acetylneuraminosyl-(2->8)-alpha-N-acetylneuraminosyl-(2->8)-alpha-N-acetylneuraminosyl-(2->3)-beta-D-galactosyl-(1->4)-beta-D-glucosyl-(1<->1')-ceramide | alpha-N-acetylneuraminosyl-(2->8)-alpha-N-acetylneuraminosyl-(2->8)-alpha-N-acetylneuraminosyl-(2->3)-beta-D-galactosyl-(1->4)-beta-D-glucosyl-(1<->1')-N-acyl-sphing-4-enine | Ganglioside GT3 (d18:1(4E))
Parent class: Ganglioside GT3
Formula: C64H104N4O37R
SMILES: CCCCCCCCCCCCC\C=C\[C@@H](O)[C@H](CO[C@@H]1O[C@H](CO)[C@@H](O[C@@H]2O[C@H](CO)[C@H](O)[C@H](O[C@@]3(C[C@H](O)[C@@H](NC(C)=O)[C@@H](O3)[C@H](O)[C@@H](CO)O[C@@]3(C[C@H](O)[C@@H](NC(C)=O)[C@@H](O3)[C@H](O)[C@@H](CO)O[C@@]3(C[C@H](O)[C@@H](NC(C)=O)[C@@H](O3)[C@H](O)[C@H](O)CO)C([O-])=O)C([O-])=O)C([O-])=O)[C@H]2O)[C@H](O)[C@H]1O)NC([*])=O
ChEBI: CHEBI:78438
Lipid structures in the class: 85
PMIDs: 1606358, 22885356, 8631981, 8910600, 9199191